Reaction: ATP + 3-Amino-4,7-dihydroxy-8-methylcoumarin + 3-Methylpyrrole-2,4-dicarboxylic acid <-> Diphosphate + AMP + Coumeroic acid (SABIO-RK)